Candidate Homo sapiens genes, from OCR of the figure and alias matching: CCL5, ATR, CGAS, ATM, CHEK1, PARP1

Caption: The mechanisms involved in DDR and checkpoint immunotherapies. (A) PARPi promote antigen presentation by ICD owing to the failure of DNA repair; (B) PARPi upregulate the release of Th1 cytokines and recruit CD4+CD8+ T cells via CCL5 and CXCL10; (C) PARPi promote T-cell infiltration; (D) PARPi increase PD-L1 expression by GSK-3β, ATM-ATR-CHK1, and cGAS-STING pathway; (E) PARPi regulate EMT; and (F) PARPi inhibit tumor angiogenesis by modulating PARP1/HIF1-α/VEGF signals.ATM indicates ataxia telangiectasia-mutated gene; ATR, ataxia telangiectasia and Rad3 related; CCL2, C-C motif chemokine ligand 2; CCL5, C-C motif chemokine ligand 5; cGAS, cyclic GMP-AMP synthase; CHEK1, checkpoint kinase 1; CXCL10, C-X-C motif chemokine ligand 10; DAMP, damage-associated molecular pattern; DDR, DNA damage response; EMT, epithelial-mesenchymal transition; GSK-3β, glycogen synthase kinase-3β; HIF-1α, hypoxia-inducible factor-1 α; HR, homologous recombination; ICD, immunogenic cell death; IL, interleukin; INF-g, interferon-γ; MHC I, major histocompatibility complex class I; NF-κB, nuclear factor-kB; NKG2D(L), natural killer cells group 2D (ligand); PARPi, poly (ADP-ribose) polymerase inhibitors; SSB, single-strand breaks; PD-L1, programmed-death ligand 1; STING, stimulator of interferon genes; TILs, tumor-infiltrating lymphocytes; VEGF, vascular endothelial growth factor; TCR, T cell receptor; mDC, myeloid dendritic cells.
Paper: The Synergistic Effect of PARP Inhibitors and Immune Checkpoint Inhibitors. Zhaozhen Wu, et al. Clin Med Insights Oncol. 2021;15:1179554921996288. PMC7934064, F2
Pathway figure: Mechanisms involved in DDR and checkpoint immunotherapies
